MNXR134661: reaction in the MetaNetX namespace

Reaction: 2-methylpropanoyl-CoA (MNXM1104531) + 7 malonyl-CoA (MNXM1106093) + 5 methylmalonyl-CoA (MNXM1107905) = 12 CO2 (MNXM13) + 6,8a-Seco-6,8a-deoxy-5-oxoavermectin''2b''aglycone (MNXM6946) + 13 CoA (MNXM727276)
Not balanced or not checked.
Compounds:
- 2-methylpropanoyl-CoA (MNXM1104531; chebi:57338), C25H38N7O17P3S, charge -4, SMILES CC(C)C(=O)SCCNC(=O)CCNC(=O)[C@H](O)C(C)(C)COP(=O)([O-])OP(=O)([O-])OC[C@H]1O[C@@H](N2C=NC3=C2N=CN=C3N)[C@H](O)[C@@H]1OP(=O)([O-])[O-]
- malonyl-CoA (MNXM1106093; chebi:57384), C24H33N7O19P3S, charge -5, SMILES CC(C)(COP(=O)([O-])OP(=O)([O-])OC[C@H]1O[C@@H](N2C=NC3=C2N=CN=C3N)[C@H](O)[C@@H]1OP(=O)([O-])[O-])[C@@H](O)C(=O)NCCC(=O)NCCSC(=O)CC(=O)[O-]
- methylmalonyl-CoA (MNXM1107905; chebi:59916), C25H35N7O19P3S, charge -5, SMILES CC(C(=O)[O-])C(=O)SCCNC(=O)CCNC(=O)[C@H](O)C(C)(C)COP(=O)([O-])OP(=O)([O-])OC[C@H]1O[C@@H](N2C=NC3=C2N=CN=C3N)[C@H](O)[C@@H]1OP(=O)([O-])[O-]
- CO2 (MNXM13; chebi:16526), CO2, charge 0, SMILES O=C=O
- 6,8a-Seco-6,8a-deoxy-5-oxoavermectin''2b''aglycone (MNXM6946; chebi:182619), C33H48O8, charge 0, SMILES CC1=C[C@H]2C(=O)O[C@H]3C[C@@H](C/C=C(\C)[C@@H](O)[C@@H](C)/C=C/C=C(\C)[C@]2(O)CC1=O)O[C@]1(C3)C[C@H](O)[C@H](C)[C@@H](C(C)C)O1
- CoA (MNXM727276; chebi:57287), C21H32N7O16P3S, charge -4, SMILES CC(C)(COP(=O)([O-])OP(=O)([O-])OC[C@H]1O[C@@H](N2C=NC3=C2N=CN=C3N)[C@H](O)[C@@H]1OP(=O)([O-])[O-])[C@@H](O)C(=O)NCCC(=O)NCCS

The same reaction in each source database:
- ModelSEED rxn04343: 7 Malonyl-CoA + Isobutyryl-CoA + 5 Methylmalonyl-CoA = 13 CoA + 12 CO2 + 6,8a-Seco-6,8a-deoxy-5-oxoavermectin ''2b'' aglycone
